Possible Homo sapiens genes, matched automatically to the figure's text: IL13RA2, CHI3L1, MMP3, MMP9
Possible Mus musculus genes, matched automatically to the figure's text: Il13ra2, Chi3l1, Mmp3, Mmp9

Caption: Diagram of the possible mechanism that M2a macrophage promotes intervertebral disc degeneration (IDD). M2a macrophage-secreted CHI3L1 promoted the expression of catabolism genes (MMP-3 and MMP-9) and suppressed the expression of anabolism genes (aggrecan and collagen II) in NP cells via activation of IL-13Rα2/MAPK pathway.
Paper: M2a Macrophage-Secreted CHI3L1 Promotes Extracellular Matrix Metabolic Imbalances via Activation of IL-13Rα2/MAPK Pathway in Rat Intervertebral Disc Degeneration. Long Li, et al. Front Immunol. 2021;12:666361. PMC8217759, F7
Pathway figure: M2a Macrophage-Secreted CHI3L1 Promotes Extracellular Matrix Metabolic Imbalances via Activation of IL-13RA2/MAPK Pathway in Rat Intervertebral Disc Degeneration
